A compound

## Properties
- Formula: C7H12O3
- Exact mass: 144.0786
- Mol weight: 144.17

## Reactions
- this compound + NAD+ <=> 4-Oxocyclohexanecarboxylate + NADH + H+ (R13283, EC 1.1.1.438)

## Pathways
- Benzoate degradation (map00362)
- Microbial metabolism in diverse environments (map01120)

This compound is cis-4-Hydroxycyclohexane-1-carboxylate.
KEGG compound C22885
Also called: cis-4-Hydroxycyclohexanecarboxylate

## Cross-references
- CAS: 3685-22-1
- PubChem: 497620237
